Relations of Homo sapiens SHKBP1 in Comparative Toxicogenomics Database, through Pathway Commons
Gene-to-gene relations here were derived automatically, often by joining two papers through a shared chemical. They need not mean that one gene acts on the other.

SHKBP1 has its state changed by ABCB1 [PMID 25728017, 28903495]; ALAD [PMID 16341691, 19515364, 20510440, 28903495, 30025905, 30081045]; ALDH2 [PMID 28212632, 28903495]; BACH1 [PMID 28903495, 36096218]; CXCL8 [PMID 25435355, 28238931]; GCLM [PMID 25728017, 28903495]; GSTT1 [PMID 25728017, 28903495]; HECTD4 [PMID 28212632, 28903495]; HSPA1A [PMID 25435355, 31730894]; MT2A [PMID 22005883, 28903495]; MYL2 [PMID 28212632, 28903495]; SLC11A2 [PMID 25483413, 28903495]; SLC4A7 [PMID 17687451, 28903495]; STIM1 [PMID 24953315, 28903495]; TRPC1 [PMID 24953315, 28903495]; VDR [PMID 19515364, 20692022, 23433214, 28903495].
SHKBP1 is affected by 17beta-estradiol [PMID 22217510]; Aflatoxin B2 alpha [PMID 30157460]; CGP 52608 [PMID 28238834]; acrylamide [PMID 32763439]; aflatoxin B1 [PMID 30157460]; benzo[a]pyrene [PMID 25435355]; benzo[e]pyrene [PMID 30157460]; cisplatin [PMID 27594783]; cobalt dichloride [PMID 19320972]; cyclosporin A [PMID 25562108]; doxorubicin [PMID 29803840]; lead(0) [PMID 28903495]; methapyrilene [PMID 30157460]; norethisterone acetate [PMID 22217510]; paracetamol [PMID 22230336]; sodium arsenite [PMID 34032870]; sunitinib [PMID 31533062]; temozolomide [PMID 31758290]; testosterone [PMID 33359661]; valproic acid [PMID 17963808, 23179753, 25979313, 29154799].
SHKBP1 is in a complex with RORA.